Transcription factor: CCNA2 (cyclin A2)
Species: Homo sapiens
Database: OmniPath curated transcription factor targets

Targets, with the resources that list them (1):
- PML (PML nuclear body scaffold): KEGG
